MNXR110693: 3-oxopropanoate carboxy-lyase

Reaction: 3-oxopropanoate (MNXM1368841) + H(+) (MNXM1) = CO2 (MNXM13) + acetaldehyde (MNXM75)
Mass and charge balanced.
Compounds:
- 3-oxopropanoate (MNXM1368841; chebi:33190), C3H3O3, charge -1, SMILES O=CCC(=O)[O-]
- H(+) (MNXM1; mnx:PROTON), H, charge 1, SMILES [H+]
- CO2 (MNXM13; chebi:16526), CO2, charge 0, SMILES O=C=O
- acetaldehyde (MNXM75; chebi:15343), C2H4O, charge 0, SMILES CC=O
EC numbers: 4.1.1.-; 4.2.1.155 (methylthioacryloyl-CoA hydratase)

The same reaction in each source database:
- BiGG MSADC: Acetaldehyde + CO2 CO2 = H+ + Malonate semialdehyde
- KEGG R06973 (3-oxopropanoate carboxy-lyase): 3-Oxopropanoate <=> Acetaldehyde + CO2
- MetaCyc RXN-16013: 3-oxopropanoate + H+ => acetaldehyde + CO2
- Rhea 45160: 3-oxopropanoate + H(+) = acetaldehyde + CO2
- ModelSEED rxn04782 (R06973): H+ + 3-Oxopropanoate = CO2 + Acetaldehyde
- VMH MSAS: Carbon dioxide + Acetaldehyde => h + 3-oxopropanoate
